# FBXO4 (F-box protein 4)

Organism: Homo sapiens
Source: UbiBrowser, known E3 ligase substrates

E3 family: F-box

Substrates (5):
- CCND1 (cyclin D1): Lysine 269 is essential for cyclin D1 ubiquitylation by the SCF(Fbx4/alphaB-crystallin) ligase and subsequent proteasome-dependent degradation; PMID 19767775
- MCL1 (MCL1 apoptosis regulator, BCL2 family member): Mechanically, FBXO4 is the E3 ubiquitin ligase to interact with and promote Mcl-1 ubiquitination and degradation; PMID 28776569
- FXR1 (FMR1 autosomal homolog 1): PMID 29142209
- ICAM1 (intercellular adhesion molecule 1): PMID 29137327
- TERF1 (telomeric repeat binding factor 1): PMID 20181953
